Candidate Homo sapiens genes, from OCR of the figure and alias matching: PYGB, PYGL, PGM1, GPD2, GPI, FH, MDH2, PFKM, SDHB, TPI1, ALDOC, DLAT, DLD, AGL, CS, HK1, PHGDH, GAPDH, PGK1, PGAM1, TALDO1, ENO1, ENO2, EN2, PKM, PKLR, ACO2, PDHA1, PDHB, PDHX, SLC25A1, IDH2, IDH3A, IDH3G, OGDH, DLST, ACADVL, SUCLA2, SUCLG1, SUCLG2, ACADL, ACADM, ECHS1, ACLY, ACADS, ACO1, CPT1A, SLC25A20, CRAT, IDH1, HADHB, HADH, AGPS, GOT2, PFKP, MSC
Candidate Mus musculus genes, from OCR of the figure and alias matching: Pygb, Pygl, Pgm1, Gpd2, fh, Mdh2, Pfkm, Sdhb, Tpi1, Aldoc, Dlat, Dld, Agl, Cs, Hk1, Phgdh, Gapdh, Pgk1, Pgam1, Taldo1, Eno1, Eno2, En2, Pkm, Pklr, Aco2, Pdha1, Pdhb, Pdhx, Slc25a1, Idh2, Idh3a, Idh3g, Ogdh, Dlst, Acadvl, Sucla2, Suclg1, Suclg2, Acadl, Acadm, Echs1, Acly, Acads, Aco1, Cpt1a, Slc25a20, Crat, Idh1, Hadhb, Hadh, Agps, hpc, Got2, Pfkp, Msc

Caption: Changes in central carbon metabolism of HSPC upon aging (modified from Hennrich et al. []). (a) Glucose metabolism pathway and the tricarboxylic acid (TCA) cycle are depicted. The respective enzymes are shown in capital letters and the color encodes for changes upon aging. Glycogen is broken down and the products are fed into glycolysis. Glucose-6 phosphate is metabolized to dihydroxyacetone-phosphate (DHAP) and glyceraldehyde-3-phosphate (GA3P). The enzymes GPD2 and DAK that feed the pool of DHAP and GA3P increase upon aging as well as TALDO1. (b) A specific set of enzymes involved in the mitochondrial beta-oxidation of fatty acids increase in abundance with age. (c) Volcano plots of all proteins quantified in the respective cell populations. The elevation of enzymes involved in the central carbon metabolism is found only in the HSPC.
Paper: Glucose Metabolism and Aging of Hematopoietic Stem and Progenitor Cells. Laura Poisa-Beiro, et al. Int J Mol Sci. 2022 Mar;23(6):3028. PMC8955027, F2
Pathway figure: Glucose Metabolism and Aging of Hematopoietic Stem and Progenitor Cells
